Reaction: H(+) + tetradecanoate + 2-tetradecanoyl-sn-glycero-3-phospho-(1'-sn-glycerol) = Phosphatidylglycerol (ditetradecanoyl, n-C14:0) + H2O
Mass and charge balanced.
Compounds:
- H(+) (MNXM1; mnx:PROTON), H, charge 1, SMILES [H+]
- tetradecanoate (MNXM314; chebi:30807), C14H27O2, charge -1, SMILES CCCCCCCCCCCCCC(=O)[O-]
- 2-tetradecanoyl-sn-glycero-3-phospho-(1'-sn-glycerol) (MNXM34739; slm:000046424), C20H40O9P, charge -1, SMILES CCCCCCCCCCCCCC(=O)O[C@H](CO)COP(=O)([O-])OC[C@@H](O)CO
- Phosphatidylglycerol (ditetradecanoyl, n-C14:0) (MNXM737417; biggM:pg140), C34H66O10P, charge -1, SMILES CCCCCCCCCCCCCC(=O)OCC(COP(=O)([O-])OCC(O)CO)OC(=O)CCCCCCCCCCCCC
- H2O (WATER; mnx:WATER), H2O, charge 0, SMILES [H]O[H]

The same reaction in each source database:
- BiGG: 2-Acyl-sn-glycero-3-phosphoglycerol (n-C14:0) + H+ + Tetradecanoate (n-C14:0) = H2O H2O + Phosphatidylglycerol (ditetradecanoyl, n-C14:0)
- VMH: Water + Phosphatidylglycerol (ditetradecanoyl, n-C14:0) => h + tetradecanoate (n-C14:0) + 2-Acyl-sn-glycero-3-phosphoglycerol (n-C14:0)

Names: Phospholipase A1 (phosphatidylglycerol, n-C14:0) (periplasm)

Source identifiers: BiGG PLIPA1G140pp, VMH PLIPA1G140
MetaNetX MNXR102982
